Target: EID1
Organism: Homo sapiens
Identifier: Q9Y6B2
Protein name: EP300-interacting inhibitor of differentiation 1

Regulation collected from pathway and interaction resources:
1. NDN (Necdin) activates EID1 [HINT, IntAct, Lit-BM-17, SIGNOR; PMID 21364888, 26871637, 32529326, 24722188, 18557765]
2. FBXO21 (F-box only protein 21) inhibits EID1 [HINT, IntAct, Lit-BM-17, SIGNOR; PMID 26085330, 26631746, 33961781]
3. CUL1+RBX1+SKP1 complex inhibits EID1 [SIGNOR; PMID 26085330]
4. MDM2 (E3 ubiquitin-protein ligase Mdm2) inhibits EID1 [HPRD, SIGNOR; PMID 11073989]
5. AR (Androgen receptor) regulates transcription of EID1 [HTRIdb; PMID 20610535]
6. HIF1A (Hypoxia-inducible factor 1-alpha) regulates transcription of EID1 [HTRIdb; PMID 19828020]
7. hsa-miR-138-5p targets the mRNA of EID1 [miRTarBase; PMID 20486779]
8. Binding partners, no direction known: NR0B2 [HINT, HPRD, Lit-BM-17; PMID 11964378, 14963109, 20516075]; RB1 [ELM, HINT, HPRD, LMPID, Lit-BM-17, SPIKE; PMID 11073989, 11073990, 35716663, 11223246, 11964378, 15806172, 15949438, 15044952, 16189514]; RBL1 [ELM, HINT; PMID 11073989, 11073990, 35716663]

Intercellular roles and location: intracellular